RHEA:23560: adenosylcobinamide-GDP ribazoletransferase

Enzyme classification: EC 2.7.8.26, adenosylcobinamide-GDP ribazoletransferase
Equation: alpha-ribazole 5'-phosphate + adenosylcob(III)inamide-GDP = adenosylcob(III)alamin 5'-phosphate + GMP + H(+)
Left side:
- alpha-ribazole 5'-phosphate [α-ribazole 5'-phosphate(2−)]: CHEBI:57918; formula C14H17N2O7P, charge -2; SMILES Cc1cc2ncn([C@H]3O[C@H](COP(=O)([O-])[O-])[C@@H](O)[C@H]3O)c2cc1C
- adenosylcob(III)inamide-GDP [adenosylcobinamide guanosyl diphosphate(1−)]: CHEBI:60487; formula C68H95CoN21O21P2, charge -1; SMILES CC1=C2N3[C@H]([C@H](CC(N)=O)[C@@]2(C)CCC(=O)NC[C@@H](C)OP(=O)([O-])OP(=O)([O-])OC[C@H]2O[C@@H](n4cnc5c(=O)[nH]c(N)nc54)[C@H](O)[C@@H]2O)[C@]2(C)[N+]4=C(C(C)=C5[N+]6=C(C=C7[N+](=C1[C@@H](CCC(N)=O)C7(C)C)[Co-2]364C[C@H]1O[C@@H](n3cnc4c(N)ncnc43)[C@H](O)[C@@H]1O)[C@@H](CCC(N)=O)[C@]5(C)CC(N)=O)[C@@H](CCC(N)=O)[C@]2(C)CC(N)=O
Right side:
- adenosylcob(III)alamin 5'-phosphate [adenosylcobalamin 5'-phosphate(2−)]: CHEBI:60493; formula C72H99CoN18O20P2, charge -2; SMILES CC1=C2N3[C@@H]4[C@H](CC(N)=O)[C@@]2(C)CCC(=O)NC[C@@H](C)OP(=O)([O-])O[C@H]2[C@@H](O)[C@H](O[C@@H]2COP(=O)([O-])[O-])n2c[n+](c5cc(C)c(C)cc52)[Co-3]325(C[C@H]3O[C@@H](n6cnc7c(N)ncnc76)[C@H](O)[C@@H]3O)[N+]3=C1[C@@H](CCC(N)=O)C(C)(C)C3=CC1=[N+]2C(=C(C)C2=[N+]5[C@]4(C)[C@@](C)(CC(N)=O)[C@@H]2CCC(N)=O)[C@@](C)(CC(N)=O)[C@@H]1CCC(N)=O
- GMP [guanosine 5'-monophosphate(2−)]: CHEBI:58115; formula C10H12N5O8P, charge -2; SMILES Nc1nc2c(ncn2[C@@H]2O[C@H](COP(=O)([O-])[O-])[C@@H](O)[C@H]2O)c(=O)[nH]1
- H(+) [hydron]: CHEBI:15378; formula H, charge 1; SMILES [H+]
Reaction SMILES (left to right): CC1=CC2=C(C=C1C)N([C@H]1O[C@H](COP(=O)([O-])[O-])[C@@H](O)[C@H]1O)C=N2.[H][C@@]12[C@H](CC(N)=O)[C@@](C)(CCC(=O)NC[C@@H](C)OP(=O)([O-])OP(=O)([O-])OC[C@H]3O[C@@H](N4C=NC5=C4N=C(N)NC5=O)[C@H](O)[C@@H]3O)/C3=C(\C)C4=[N+]5/C(=C\C6=[N+]7/C(=C(C)\C8=[N+](\[C@]1(C)[C@@](C)(CC(N)=O)[C@@H]8CCC(N)=O)[Co-2]57(C[C@H]1O[C@@H](N5C=NC7=C5N=CN=C7N)[C@H](O)[C@@H]1O)N32)[C@@](C)(CC(N)=O)[C@@H]6CCC(N)=O)C(C)(C)[C@@H]4CCC(N)=O>>[H][C@]12[C@H](CC(N)=O)[C@@]3(C)CCC(=O)NC[C@@H](C)OP(=O)([O-])O[C@H]4[C@@H](O)[C@H](O[C@@H]4COP(=O)([O-])[O-])N4/C=[N+](\C5=CC(C)=C(C)C=C54)[Co-3]456(C[C@H]7O[C@@H](N8/C=N\C9=C8N=CN=C9N)[C@H](O)[C@@H]7O)N1C3=C(C)C1=[N+]4/C(=C\C3=[N+]5/C(=C(/C)C4=[N+]6[C@]2(C)[C@@](C)(CC(N)=O)[C@@H]4CCC(N)=O)[C@@](C)(CC(N)=O)[C@@H]3CCC(N)=O)C(C)(C)[C@@H]1CCC(N)=O.NC1=NC2=C(N=CN2[C@@H]2O[C@H](COP(=O)([O-])[O-])[C@@H](O)[C@H]2O)C(=O)N1.[H+]
Status: approved, chemically balanced.
Gene Ontology function: GO:0008818 cobalamin 5'-phosphate synthase activity
Cross-references: EcoCyc COBALAMIN5PSYN-RXN; MetaCyc COBALAMIN5PSYN-RXN

Enzymes curated in Swiss-Prot (247 proteins, 246 organisms):
- Sinorhizobium sp: cobV, Adenosylcobinamide-GDP ribazoletransferase (P29936; experimental; PMID:1917841)
- Acetivibrio thermocellus (strain ATCC 27405 / DSM 1237 / JCM 9322 / NBRC 103400 / NCIMB 10682 / NRRL B-4536 / VPI 7372) (Clostridium thermocellum): cobS, Adenosylcobinamide-GDP ribazoletransferase (A3DK68; by sequence model)
- Acinetobacter baumannii (strain ACICU): cobS, Adenosylcobinamide-GDP ribazoletransferase (B2HZL6; by sequence model)
- Acinetobacter baumannii (strain ATCC 17978 / DSM 105126 / CIP 53.77 / LMG 1025 / NCDC KC755 / 5377): cobS, Adenosylcobinamide-GDP ribazoletransferase (A3M596; by sequence model)
- Albidiferax ferrireducens (strain ATCC BAA-621 / DSM 15236 / T118) (Rhodoferax ferrireducens): cobS, Adenosylcobinamide-GDP ribazoletransferase (Q21V77; by sequence model)
- Alkalilimnicola ehrlichii (strain ATCC BAA-1101 / DSM 17681 / MLHE-1): cobS, Adenosylcobinamide-GDP ribazoletransferase (Q0A4T1; by sequence model)
- Alkaliphilus metalliredigens (strain QYMF): cobS, Adenosylcobinamide-GDP ribazoletransferase (A6TU75; by sequence model)
- Alkaliphilus oremlandii (strain OhILAs) (Clostridium oremlandii (strain OhILAs)): cobS, Adenosylcobinamide-GDP ribazoletransferase (A8MIW2; by sequence model)
- Archaeoglobus fulgidus (strain ATCC 49558 / DSM 4304 / JCM 9628 / NBRC 100126 / VC-16): cobS2, Adenosylcobinamide-GDP ribazoletransferase (O27961); cobS1, Adenosylcobinamide-GDP ribazoletransferase (O30198)
- Aromatoleum aromaticum (strain DSM 19018 / LMG 30748 / EbN1) (Azoarcus sp. (strain EbN1)): cobS, Adenosylcobinamide-GDP ribazoletransferase (Q5P2R7; by sequence model)
- Azorhizobium caulinodans (strain ATCC 43989 / DSM 5975 / JCM 20966 / LMG 6465 / NBRC 14845 / NCIMB 13405 / ORS 571): cobS, Adenosylcobinamide-GDP ribazoletransferase (A8ID91; by sequence model)
- Bradyrhizobium diazoefficiens (strain JCM 10833 / BCRC 13528 / IAM 13628 / NBRC 14792 / USDA 110): cobS, Adenosylcobinamide-GDP ribazoletransferase (Q89Q75; by sequence model)
- Brevibacillus brevis (strain 47 / JCM 6285 / NBRC 100599): cobS, Adenosylcobinamide-GDP ribazoletransferase (C0Z7H6; by sequence model)
- Brucella abortus (strain 2308): cobS, Adenosylcobinamide-GDP ribazoletransferase (Q2YNK8; by sequence model)
- Brucella abortus (strain S19): cobS, Adenosylcobinamide-GDP ribazoletransferase (B2S5A0; by sequence model)
- Brucella abortus biovar 1 (strain 9-941): cobS, Adenosylcobinamide-GDP ribazoletransferase (Q57DP0; by sequence model)
- Brucella anthropi (strain ATCC 49188 / DSM 6882 / CCUG 24695 / JCM 21032 / LMG 3331 / NBRC 15819 / NCTC 12168 / Alc 37) (Ochrobactrum anthropi): cobS, Adenosylcobinamide-GDP ribazoletransferase (A6X1H1; by sequence model)
- Brucella canis (strain ATCC 23365 / NCTC 10854 / RM-666): cobS, Adenosylcobinamide-GDP ribazoletransferase (A9MAN9; by sequence model)
- Brucella melitensis biotype 1 (strain ATCC 23456 / CCUG 17765 / NCTC 10094 / 16M): cobS, Adenosylcobinamide-GDP ribazoletransferase (Q8YGQ8; by sequence model)
- Brucella melitensis biotype 2 (strain ATCC 23457): cobS, Adenosylcobinamide-GDP ribazoletransferase (C0RIJ9; by sequence model)
- Brucella ovis (strain ATCC 25840 / 63/290 / NCTC 10512): cobS, Adenosylcobinamide-GDP ribazoletransferase (A5VQ44; by sequence model)
- Brucella suis (strain ATCC 23445 / NCTC 10510): cobS, Adenosylcobinamide-GDP ribazoletransferase (B0CLJ1; by sequence model)
- Brucella suis biovar 1 (strain 1330): cobS, Adenosylcobinamide-GDP ribazoletransferase (Q8G156; by sequence model)
- Caldanaerobacter subterraneus subsp. tengcongensis (strain DSM 15242 / JCM 11007 / NBRC 100824 / MB4) (Thermoanaerobacter tengcongensis): cobS, Adenosylcobinamide-GDP ribazoletransferase (Q8RCN8; by sequence model)
- Carboxydothermus hydrogenoformans (strain ATCC BAA-161 / DSM 6008 / Z-2901): cobS, Adenosylcobinamide-GDP ribazoletransferase (Q3AE01; by sequence model)
- Chlorobaculum parvum (strain DSM 263 / NCIMB 8327) (Chlorobium vibrioforme subsp. thiosulfatophilum): cobS, Adenosylcobinamide-GDP ribazoletransferase (B3QNS4; by sequence model)
- Chlorobaculum tepidum (strain ATCC 49652 / DSM 12025 / NBRC 103806 / TLS) (Chlorobium tepidum): cobS, Adenosylcobinamide-GDP ribazoletransferase (Q8KDU6; by sequence model)
- Chlorobium chlorochromatii (strain CaD3): cobS, Adenosylcobinamide-GDP ribazoletransferase (Q3ARQ6; by sequence model)
- Chlorobium phaeobacteroides (strain BS1): cobS, Adenosylcobinamide-GDP ribazoletransferase (B3EJP7; by sequence model)
- Chlorobium phaeovibrioides (strain DSM 265 / 1930) (Prosthecochloris vibrioformis (strain DSM 265)): cobS, Adenosylcobinamide-GDP ribazoletransferase (A4SEC9; by sequence model)
- Citrobacter koseri (strain ATCC BAA-895 / CDC 4225-83 / SGSC4696): cobS, Adenosylcobinamide-GDP ribazoletransferase (A8AER0; by sequence model)
- Clostridioides difficile (strain 630) (Peptoclostridium difficile): cobS, Adenosylcobinamide-GDP ribazoletransferase (Q180T5; by sequence model)
- Clostridium acetobutylicum (strain ATCC 824 / DSM 792 / JCM 1419 / IAM 19013 / LMG 5710 / NBRC 13948 / NRRL B-527 / VKM B-1787 / 2291 / W): cobS, Adenosylcobinamide-GDP ribazoletransferase (Q97JA2; by sequence model)
- Clostridium beijerinckii (strain ATCC 51743 / NCIMB 8052) (Clostridium acetobutylicum): cobS, Adenosylcobinamide-GDP ribazoletransferase (A6LSW5; by sequence model)
- Clostridium botulinum (strain 657 / Type Ba4): cobS, Adenosylcobinamide-GDP ribazoletransferase (C3L2A5; by sequence model)
- Clostridium botulinum (strain ATCC 19397 / Type A): cobS, Adenosylcobinamide-GDP ribazoletransferase (A7FS72; by sequence model)
- Clostridium botulinum (strain Alaska E43 / Type E3): cobS, Adenosylcobinamide-GDP ribazoletransferase (B2UXE0; by sequence model)
- Clostridium botulinum (strain Eklund 17B / Type B): cobS, Adenosylcobinamide-GDP ribazoletransferase (B2TPF2; by sequence model)
- Clostridium botulinum (strain Hall / ATCC 3502 / NCTC 13319 / Type A): cobS, Adenosylcobinamide-GDP ribazoletransferase (A5I013; by sequence model)
- Clostridium botulinum (strain Kyoto / Type A2): cobS, Adenosylcobinamide-GDP ribazoletransferase (C1FUP2; by sequence model)
- Clostridium botulinum (strain Langeland / NCTC 10281 / Type F): cobS, Adenosylcobinamide-GDP ribazoletransferase (A7GBL1; by sequence model)
- Clostridium botulinum (strain Loch Maree / Type A3): cobS, Adenosylcobinamide-GDP ribazoletransferase (B1KX15; by sequence model)
- Clostridium botulinum (strain Okra / Type B1): cobS, Adenosylcobinamide-GDP ribazoletransferase (B1IGK6; by sequence model)
- Clostridium kluyveri (strain ATCC 8527 / DSM 555 / NBRC 12016 / NCIMB 10680 / K1): cobS, Adenosylcobinamide-GDP ribazoletransferase (A5N2J8; by sequence model)
- Clostridium kluyveri (strain NBRC 12016): cobS, Adenosylcobinamide-GDP ribazoletransferase (B9E675; by sequence model)
- Clostridium novyi (strain NT): cobS, Adenosylcobinamide-GDP ribazoletransferase (A0Q0K0; by sequence model)
- Clostridium perfringens (strain 13 / Type A): cobS, Adenosylcobinamide-GDP ribazoletransferase (Q8XLK5; by sequence model)
- Clostridium perfringens (strain ATCC 13124 / DSM 756 / JCM 1290 / NCIMB 6125 / NCTC 8237 / Type A): cobS, Adenosylcobinamide-GDP ribazoletransferase (Q0TRK3; by sequence model)
- Clostridium perfringens (strain SM101 / Type A): cobS, Adenosylcobinamide-GDP ribazoletransferase (Q0STX5; by sequence model)
- Clostridium tetani (strain Massachusetts / E88): cobS, Adenosylcobinamide-GDP ribazoletransferase (Q897L5; by sequence model)
- Corynebacterium diphtheriae (strain ATCC 700971 / NCTC 13129 / Biotype gravis): cobS, Adenosylcobinamide-GDP ribazoletransferase (Q6NG92; by sequence model)
- Corynebacterium efficiens (strain DSM 44549 / YS-314 / AJ 12310 / JCM 11189 / NBRC 100395): cobS, Adenosylcobinamide-GDP ribazoletransferase (Q8FNQ1; by sequence model)
- Corynebacterium glutamicum (strain ATCC 13032 / DSM 20300 / JCM 1318 / BCRC 11384 / CCUG 27702 / LMG 3730 / NBRC 12168 / NCIMB 10025 / NRRL B-2784 / 534): cobS, Adenosylcobinamide-GDP ribazoletransferase (Q8NNJ7; by sequence model)
- Corynebacterium glutamicum (strain R): cobS, Adenosylcobinamide-GDP ribazoletransferase (A4QFR6; by sequence model)
- Deinococcus radiodurans (strain ATCC 13939 / DSM 20539 / JCM 16871 / CCUG 27074 / LMG 4051 / NBRC 15346 / NCIMB 9279 / VKM B-1422 / R1): cobS, Adenosylcobinamide-GDP ribazoletransferase (Q9RYR9; by sequence model)
- Desulfitobacterium hafniense (strain Y51): cobS, Adenosylcobinamide-GDP ribazoletransferase (Q24VN7; by sequence model)
- Desulforamulus reducens (strain ATCC BAA-1160 / DSM 100696 / MI-1) (Desulfotomaculum reducens): cobS, Adenosylcobinamide-GDP ribazoletransferase (A4J804; by sequence model)
- Ectopseudomonas mendocina (strain ymp) (Pseudomonas mendocina): cobS, Adenosylcobinamide-GDP ribazoletransferase (A4XT57; by sequence model)
- Escherichia coli (strain 55989 / EAEC): cobS, Adenosylcobinamide-GDP ribazoletransferase (B7L917; by sequence model)
- Escherichia coli (strain ATCC 8739 / DSM 1576 / NBRC 3972 / NCIMB 8545 / WDCM 00012 / Crooks): cobS, Adenosylcobinamide-GDP ribazoletransferase (B1IZQ8; by sequence model)
- Escherichia coli (strain K12 / DH10B): cobS, Adenosylcobinamide-GDP ribazoletransferase (B1X6T0; by sequence model)
- Escherichia coli (strain K12 / MC4100 / BW2952): cobS, Adenosylcobinamide-GDP ribazoletransferase (C4ZQQ5; by sequence model)
- Escherichia coli (strain K12): cobS, Adenosylcobinamide-GDP ribazoletransferase (P36561)
- Escherichia coli (strain SE11): cobS, Adenosylcobinamide-GDP ribazoletransferase (B6I829; by sequence model)
- Escherichia coli (strain SMS-3-5 / SECEC): cobS, Adenosylcobinamide-GDP ribazoletransferase (B1LPV6; by sequence model)
- Escherichia coli O127:H6 (strain E2348/69 / EPEC): cobS, Adenosylcobinamide-GDP ribazoletransferase (B7UT21; by sequence model)
- Escherichia coli O139:H28 (strain E24377A / ETEC): cobS, Adenosylcobinamide-GDP ribazoletransferase (A7ZNF6; by sequence model)
- Escherichia coli O157:H7: cobS, Adenosylcobinamide-GDP ribazoletransferase (Q8X8U9; by sequence model)
- Escherichia coli O157:H7 (strain EC4115 / EHEC): cobS, Adenosylcobinamide-GDP ribazoletransferase (B5YSS1; by sequence model)
- Escherichia coli O17:K52:H18 (strain UMN026 / ExPEC): cobS, Adenosylcobinamide-GDP ribazoletransferase (B7NC26; by sequence model)
- Escherichia coli O45:K1 (strain S88 / ExPEC): cobS, Adenosylcobinamide-GDP ribazoletransferase (B7MDB8; by sequence model)
- Escherichia coli O6:H1 (strain CFT073 / ATCC 700928 / UPEC): cobS, Adenosylcobinamide-GDP ribazoletransferase (Q8FGA4; by sequence model)
- Escherichia coli O6:K15:H31 (strain 536 / UPEC): cobS, Adenosylcobinamide-GDP ribazoletransferase (Q0TGE0; by sequence model)
- Escherichia coli O7:K1 (strain IAI39 / ExPEC): cobS, Adenosylcobinamide-GDP ribazoletransferase (B7NR82; by sequence model)
- Escherichia coli O8 (strain IAI1): cobS, Adenosylcobinamide-GDP ribazoletransferase (B7M3C8; by sequence model)
- Escherichia coli O81 (strain ED1a): cobS, Adenosylcobinamide-GDP ribazoletransferase (B7MWP9; by sequence model)
- Escherichia coli O9:H4 (strain HS): cobS, Adenosylcobinamide-GDP ribazoletransferase (A8A1K6; by sequence model)
- Fervidobacterium nodosum (strain ATCC 35602 / DSM 5306 / Rt17-B1): cobS, Adenosylcobinamide-GDP ribazoletransferase (A7HMT2; by sequence model)
- Frankia casuarinae (strain DSM 45818 / CECT 9043 / HFP020203 / CcI3): cobS, Adenosylcobinamide-GDP ribazoletransferase (Q2J8A4; by sequence model)
- Fusobacterium nucleatum subsp. nucleatum (strain ATCC 25586 / DSM 15643 / BCRC 10681 / CIP 101130 / JCM 8532 / KCTC 2640 / LMG 13131 / VPI 4355): cobS, Adenosylcobinamide-GDP ribazoletransferase (Q8R666; by sequence model)
- Geobacillus kaustophilus (strain HTA426): cobS, Adenosylcobinamide-GDP ribazoletransferase (Q5KXP1; by sequence model)
- Geobacillus sp. (strain WCH70): cobS, Adenosylcobinamide-GDP ribazoletransferase (C5D3K0; by sequence model)
- Geobacillus thermodenitrificans (strain NG80-2): cobS, Adenosylcobinamide-GDP ribazoletransferase (A4IQD8; by sequence model)
- Geotalea daltonii (strain DSM 22248 / JCM 15807 / FRC-32) (Geobacter daltonii): cobS, Adenosylcobinamide-GDP ribazoletransferase (B9LZU3; by sequence model)
- Gillisella ampelina (strain ATCC BAA-846 / DSM 112012 / S4) (Agrobacterium vitis): cobS, Adenosylcobinamide-GDP ribazoletransferase (B9JW08; by sequence model)
- Halalkalibacterium halodurans (strain ATCC BAA-125 / DSM 18197 / FERM 7344 / JCM 9153 / C-125) (Bacillus halodurans): cobS, Adenosylcobinamide-GDP ribazoletransferase (Q9KCH9; by sequence model)
- Halobacterium salinarum (strain ATCC 700922 / JCM 11081 / NRC-1) (Halobacterium halobium): cobS, Adenosylcobinamide-GDP ribazoletransferase (Q9HPL2; by sequence model)
- Haloquadratum walsbyi (strain DSM 16790 / HBSQ001): cobS, Adenosylcobinamide-GDP ribazoletransferase (Q18KB3; by sequence model)
- Halorubrum lacusprofundi (strain ATCC 49239 / DSM 5036 / JCM 8891 / ACAM 34): cobS, Adenosylcobinamide-GDP ribazoletransferase (B9LRL5; by sequence model)
- Herpetosiphon aurantiacus (strain ATCC 23779 / DSM 785 / 114-95): cobS, Adenosylcobinamide-GDP ribazoletransferase (A9AYY2; by sequence model)
- Klebsiella pneumoniae subsp. pneumoniae (strain ATCC 700721 / MGH 78578): cobS, Adenosylcobinamide-GDP ribazoletransferase (A6TBB1; by sequence model)
- Klebsiella variicola (strain 342) (Klebsiella pneumoniae): cobS, Adenosylcobinamide-GDP ribazoletransferase (B5XPI1; by sequence model)
- Kosmotoga olearia (strain ATCC BAA-1733 / DSM 21960 / TBF 19.5.1): cobS, Adenosylcobinamide-GDP ribazoletransferase (C5CE71; by sequence model)
- Lachnoclostridium phytofermentans (strain ATCC 700394 / DSM 18823 / ISDg) (Clostridium phytofermentans): cobS, Adenosylcobinamide-GDP ribazoletransferase (A9KMP0; by sequence model)
- Laribacter hongkongensis (strain HLHK9): cobS, Adenosylcobinamide-GDP ribazoletransferase (C1D6F9; by sequence model)
- Leptospira biflexa serovar Patoc (strain Patoc 1 / ATCC 23582 / Paris): cobS, Adenosylcobinamide-GDP ribazoletransferase (B0SNZ5; by sequence model)
- Leptospira biflexa serovar Patoc (strain Patoc 1 / Ames): cobS, Adenosylcobinamide-GDP ribazoletransferase (B0SFE6; by sequence model)
- Leptospira interrogans serogroup Icterohaemorrhagiae serovar Lai (strain 56601): cobS, Adenosylcobinamide-GDP ribazoletransferase (Q8EYK8; by sequence model)
- Leptospira interrogans serogroup Icterohaemorrhagiae serovar copenhageni (strain Fiocruz L1-130): cobS, Adenosylcobinamide-GDP ribazoletransferase (Q72M34; by sequence model)
- Leptothrix cholodnii (strain ATCC 51168 / LMG 8142 / SP-6) (Leptothrix discophora (strain SP-6)): cobS, Adenosylcobinamide-GDP ribazoletransferase (B1Y854; by sequence model)
- Listeria innocua serovar 6a (strain ATCC BAA-680 / CLIP 11262): cobS, Adenosylcobinamide-GDP ribazoletransferase (Q92CQ9; by sequence model)
- Listeria monocytogenes serotype 4a (strain HCC23): cobS, Adenosylcobinamide-GDP ribazoletransferase (B8DC84; by sequence model)
- Listeria monocytogenes serotype 4b (strain CLIP80459): cobS, Adenosylcobinamide-GDP ribazoletransferase (C1L254; by sequence model)
- Listeria monocytogenes serotype 4b (strain F2365): cobS, Adenosylcobinamide-GDP ribazoletransferase (Q720T3; by sequence model)
- Listeria monocytogenes serovar 1/2a (strain ATCC BAA-679 / EGD-e): cobS, Adenosylcobinamide-GDP ribazoletransferase (Q8Y7X1; by sequence model)
- Listeria welshimeri serovar 6b (strain ATCC 35897 / DSM 20650 / CCUG 15529 / CIP 8149 / NCTC 11857 / SLCC 5334 / V8): cobS, Adenosylcobinamide-GDP ribazoletransferase (A0AHP2; by sequence model)
- Mesorhizobium japonicum (strain LMG 29417 / CECT 9101 / MAFF 303099) (Mesorhizobium loti (strain MAFF 303099)): cobS, Adenosylcobinamide-GDP ribazoletransferase (Q98KP0; by sequence model)
- Methanocaldococcus jannaschii (strain ATCC 43067 / DSM 2661 / JAL-1 / JCM 10045 / NBRC 100440) (Methanococcus jannaschii): cobS, Adenosylcobinamide-GDP ribazoletransferase (Q58833; by sequence model)
- Methanocella arvoryzae (strain DSM 22066 / NBRC 105507 / MRE50): cobS, Adenosylcobinamide-GDP ribazoletransferase (Q0W1P5; by sequence model)
- Methanococcoides burtonii (strain DSM 6242 / NBRC 107633 / OCM 468 / ACE-M): cobS, Adenosylcobinamide-GDP ribazoletransferase (Q12UB0; by sequence model)
- Methanopyrus kandleri (strain AV19 / DSM 6324 / JCM 9639 / NBRC 100938): cobS, Adenosylcobinamide-GDP ribazoletransferase (Q8TUT2; by sequence model)
- Methanosarcina acetivorans (strain ATCC 35395 / DSM 2834 / JCM 12185 / C2A): cobS, Adenosylcobinamide-GDP ribazoletransferase (Q8TS66; by sequence model)
- Methanosarcina barkeri (strain Fusaro / DSM 804): cobS, Adenosylcobinamide-GDP ribazoletransferase (Q465W3; by sequence model)
- Methanosarcina mazei (strain ATCC BAA-159 / DSM 3647 / Goe1 / Go1 / JCM 11833 / OCM 88) (Methanosarcina frisia): cobS, Adenosylcobinamide-GDP ribazoletransferase (Q8PVB4; by sequence model)
- Methanothermobacter thermautotrophicus (strain ATCC 29096 / DSM 1053 / JCM 10044 / NBRC 100330 / Delta H) (Methanobacterium thermoautotrophicum): cobS, Adenosylcobinamide-GDP ribazoletransferase (O27184; by sequence model)
- Mycobacterium avium (strain 104): cobS, Adenosylcobinamide-GDP ribazoletransferase (A0QEZ8; by sequence model)
- Mycobacterium bovis (strain ATCC BAA-935 / AF2122/97): cobS, Adenosylcobinamide-GDP ribazoletransferase (Q7VEN6; by sequence model)
- Mycobacterium bovis (strain BCG / Pasteur 1173P2): cobS, Adenosylcobinamide-GDP ribazoletransferase (A1KKQ0; by sequence model)
- Mycobacterium bovis (strain BCG / Tokyo 172 / ATCC 35737 / TMC 1019): cobS, Adenosylcobinamide-GDP ribazoletransferase (C1AQC3; by sequence model)
- Mycobacterium marinum (strain ATCC BAA-535 / M): cobS, Adenosylcobinamide-GDP ribazoletransferase (B2HGX7; by sequence model)
- Mycobacterium sp. (strain JLS): cobS, Adenosylcobinamide-GDP ribazoletransferase (A3Q1R8; by sequence model)
- Mycobacterium sp. (strain KMS): cobS, Adenosylcobinamide-GDP ribazoletransferase (A1UIA4; by sequence model)
- Mycobacterium sp. (strain MCS): cobS, Adenosylcobinamide-GDP ribazoletransferase (Q1B6S1; by sequence model)
- Mycobacterium tuberculosis (strain ATCC 25177 / H37Ra): cobS, Adenosylcobinamide-GDP ribazoletransferase (A5U4N6; by sequence model)
- Mycobacterium tuberculosis (strain ATCC 25618 / H37Rv): cobS, Adenosylcobinamide-GDP ribazoletransferase (P9WP91)
- Mycobacterium tuberculosis (strain CDC 1551 / Oshkosh): cobS, Adenosylcobinamide-GDP ribazoletransferase (P9WP90)
- Mycobacterium ulcerans (strain Agy99): cobS, Adenosylcobinamide-GDP ribazoletransferase (A0PTP3; by sequence model)
- Mycolicibacterium gilvum (strain PYR-GCK) (Mycobacterium gilvum (strain PYR-GCK)): cobS, Adenosylcobinamide-GDP ribazoletransferase (A4TBJ8; by sequence model)
- Mycolicibacterium paratuberculosis (strain ATCC BAA-968 / K-10) (Mycobacterium paratuberculosis): cobS, Adenosylcobinamide-GDP ribazoletransferase (Q73YK6; by sequence model)
- Mycolicibacterium smegmatis (strain ATCC 700084 / mc(2)155) (Mycobacterium smegmatis): cobS, Adenosylcobinamide-GDP ribazoletransferase (A0R065; by sequence model)
- Mycolicibacterium vanbaalenii (strain DSM 7251 / JCM 13017 / BCRC 16820 / KCTC 9966 / NRRL B-24157 / PYR-1) (Mycobacterium vanbaalenii): cobS, Adenosylcobinamide-GDP ribazoletransferase (A1TB16; by sequence model)
- Nitratidesulfovibrio vulgaris (strain ATCC 29579 / DSM 644 / CCUG 34227 / NCIMB 8303 / VKM B-1760 / Hildenborough) (Desulfovibrio vulgaris): cobS, Adenosylcobinamide-GDP ribazoletransferase (Q72DL5; by sequence model)
- Nitratidesulfovibrio vulgaris (strain DP4) (Desulfovibrio vulgaris): cobS, Adenosylcobinamide-GDP ribazoletransferase (A1VF70; by sequence model)
- Nitratidesulfovibrio vulgaris (strain DSM 19637 / Miyazaki F) (Desulfovibrio vulgaris): cobS, Adenosylcobinamide-GDP ribazoletransferase (B8DRQ3; by sequence model)
- Nocardioides sp. (strain ATCC BAA-499 / JS614): cobS, Adenosylcobinamide-GDP ribazoletransferase (A1SJN0; by sequence model)
- Nostoc sp. (strain PCC 7120 / SAG 25.82 / UTEX 2576): cobS, Adenosylcobinamide-GDP ribazoletransferase (Q8YZS8; by sequence model)
- Novosphingobium aromaticivorans (strain ATCC 700278 / DSM 12444 / CCUG 56034 / CIP 105152 / NBRC 16084 / F199): cobS, Adenosylcobinamide-GDP ribazoletransferase (Q2GBJ9; by sequence model)
- Pelodictyon phaeoclathratiforme (strain DSM 5477 / BU-1): cobS, Adenosylcobinamide-GDP ribazoletransferase (B4SH93; by sequence model)
- Picrophilus torridus (strain ATCC 700027 / DSM 9790 / JCM 10055 / NBRC 100828 / KAW 2/3): cobS, Adenosylcobinamide-GDP ribazoletransferase (Q6L174; by sequence model)
- Polaromonas naphthalenivorans (strain CJ2): cobS, Adenosylcobinamide-GDP ribazoletransferase (A1VJY2; by sequence model)
- Polaromonas sp. (strain JS666 / ATCC BAA-500): cobS, Adenosylcobinamide-GDP ribazoletransferase (Q12FJ6; by sequence model)
- Prochlorococcus marinus (strain MIT 9303): cobS, Adenosylcobinamide-GDP ribazoletransferase (A2CCL0; by sequence model)
- Prochlorococcus marinus (strain MIT 9313): cobS, Adenosylcobinamide-GDP ribazoletransferase (Q7V4T2; by sequence model)
- Prochlorococcus marinus (strain SARG / CCMP1375 / SS120): cobS, Adenosylcobinamide-GDP ribazoletransferase (Q7VDR6; by sequence model)
- Prosthecochloris aestuarii (strain DSM 271 / SK 413): cobS, Adenosylcobinamide-GDP ribazoletransferase (B4S891; by sequence model)
- Pseudoalteromonas atlantica (strain T6c / ATCC BAA-1087): cobS, Adenosylcobinamide-GDP ribazoletransferase (Q15WS4; by sequence model)
- Pseudomonas aeruginosa (strain ATCC 15692 / DSM 22644 / CIP 104116 / JCM 14847 / LMG 12228 / 1C / PRS 101 / PAO1): cobS, Adenosylcobinamide-GDP ribazoletransferase (Q9I463; by sequence model)
- Pseudomonas aeruginosa (strain UCBPP-PA14): cobS, Adenosylcobinamide-GDP ribazoletransferase (Q02JC2; by sequence model)
- Pseudomonas entomophila (strain DSM 28517 / CCUG 61470 / CECT 7985 / L48): cobS, Adenosylcobinamide-GDP ribazoletransferase (Q1IDJ5; by sequence model)
- Pseudomonas fluorescens (strain ATCC BAA-477 / NRRL B-23932 / Pf-5): cobS, Adenosylcobinamide-GDP ribazoletransferase (Q4K8C3; by sequence model)
- Pseudomonas fluorescens (strain Pf0-1): cobS, Adenosylcobinamide-GDP ribazoletransferase (Q3KFR3; by sequence model)
- Pseudomonas fluorescens (strain SBW25): cobS, Adenosylcobinamide-GDP ribazoletransferase (C3K0Y6; by sequence model)
- Pseudomonas paraeruginosa (strain DSM 24068 / PA7) (Pseudomonas aeruginosa (strain PA7)): cobS, Adenosylcobinamide-GDP ribazoletransferase (A6V8S8; by sequence model)
- Pseudomonas putida (strain ATCC 47054 / DSM 6125 / CFBP 8728 / NCIMB 11950 / KT2440): cobS, Adenosylcobinamide-GDP ribazoletransferase (Q88M93; by sequence model)
- Pseudomonas putida (strain ATCC 700007 / DSM 6899 / JCM 31910 / BCRC 17059 / LMG 24140 / F1): cobS, Adenosylcobinamide-GDP ribazoletransferase (A5W7Q2; by sequence model)
- Pseudomonas putida (strain GB-1): cobS, Adenosylcobinamide-GDP ribazoletransferase (B0KT69; by sequence model)
- Pseudomonas putida (strain W619): cobS, Adenosylcobinamide-GDP ribazoletransferase (B1J1P0; by sequence model)
- Pseudomonas savastanoi pv. phaseolicola (strain 1448A / Race 6) (Pseudomonas syringae pv. phaseolicola (strain 1448A / Race 6)): cobS, Adenosylcobinamide-GDP ribazoletransferase (Q48FK1; by sequence model)
- Pseudomonas syringae pv. syringae (strain B728a): cobS, Adenosylcobinamide-GDP ribazoletransferase (Q4ZQ68; by sequence model)
- Pseudomonas syringae pv. tomato (strain ATCC BAA-871 / DC3000): cobS, Adenosylcobinamide-GDP ribazoletransferase (Q885W4; by sequence model)
- Pyrobaculum aerophilum (strain ATCC 51768 / DSM 7523 / JCM 9630 / CIP 104966 / NBRC 100827 / IM2): cobS, Adenosylcobinamide-GDP ribazoletransferase (Q8ZZ89; by sequence model)
- Pyrobaculum calidifontis (strain DSM 21063 / JCM 11548 / VA1): cobS, Adenosylcobinamide-GDP ribazoletransferase (A3MWD7; by sequence model)
- Pyrobaculum islandicum (strain DSM 4184 / JCM 9189 / GEO3): cobS, Adenosylcobinamide-GDP ribazoletransferase (A1RUA0; by sequence model)
- Pyrococcus abyssi (strain GE5 / Orsay): cobS, Adenosylcobinamide-GDP ribazoletransferase (Q9V2N1; by sequence model)
- Pyrococcus furiosus (strain ATCC 43587 / DSM 3638 / JCM 8422 / Vc1): cobS, Adenosylcobinamide-GDP ribazoletransferase (Q8U400; by sequence model)
- Pyrococcus horikoshii (strain ATCC 700860 / DSM 12428 / JCM 9974 / NBRC 100139 / OT-3): cobS, Adenosylcobinamide-GDP ribazoletransferase (O58111; by sequence model)
- Ralstonia nicotianae (strain ATCC BAA-1114 / GMI1000) (Ralstonia solanacearum): cobS, Adenosylcobinamide-GDP ribazoletransferase (Q8XWS4; by sequence model)
- Ralstonia pickettii (strain 12J): cobS, Adenosylcobinamide-GDP ribazoletransferase (B2UAJ1; by sequence model)
- Rhizobium etli (strain ATCC 51251 / DSM 11541 / JCM 21823 / NBRC 15573 / CFN 42): cobS, Adenosylcobinamide-GDP ribazoletransferase (Q2K7G5; by sequence model)
- Rhizobium etli (strain CIAT 652): cobS, Adenosylcobinamide-GDP ribazoletransferase (B3PQS4; by sequence model)
- Rhizobium johnstonii (strain DSM 114642 / LMG 32736 / 3841) (Rhizobium leguminosarum bv. viciae): cobS, Adenosylcobinamide-GDP ribazoletransferase (Q1MFK3; by sequence model)
- Rhizobium leguminosarum bv. trifolii (strain WSM2304): cobS, Adenosylcobinamide-GDP ribazoletransferase (B5ZSC5; by sequence model)
- Rhizobium meliloti (strain 1021) (Ensifer meliloti) (Sinorhizobium meliloti): cobS, Adenosylcobinamide-GDP ribazoletransferase (Q92P97; by sequence model)
- Rhizobium rhizogenes (strain K84 / ATCC BAA-868) (Agrobacterium radiobacter): cobS, Adenosylcobinamide-GDP ribazoletransferase (B9JG16; by sequence model)
- Roseiflexus sp. (strain RS-1): cobS, Adenosylcobinamide-GDP ribazoletransferase (A5V212; by sequence model)
- Saccharolobus islandicus (strain L.S.2.15 / Lassen #1) (Sulfolobus islandicus): cobS, Adenosylcobinamide-GDP ribazoletransferase (C3MJX7; by sequence model)
- Saccharolobus islandicus (strain M.14.25 / Kamchatka #1) (Sulfolobus islandicus): cobS, Adenosylcobinamide-GDP ribazoletransferase (C3MRS8; by sequence model)
- Saccharolobus islandicus (strain M.16.27) (Sulfolobus islandicus): cobS, Adenosylcobinamide-GDP ribazoletransferase (C3N0R7; by sequence model)
- Saccharolobus islandicus (strain M.16.4 / Kamchatka #3) (Sulfolobus islandicus): cobS, Adenosylcobinamide-GDP ribazoletransferase (C4KJU4; by sequence model)
- Saccharolobus islandicus (strain Y.G.57.14 / Yellowstone #1) (Sulfolobus islandicus): cobS, Adenosylcobinamide-GDP ribazoletransferase (C3N903; by sequence model)
- Saccharolobus islandicus (strain Y.N.15.51 / Yellowstone #2) (Sulfolobus islandicus): cobS, Adenosylcobinamide-GDP ribazoletransferase (C3NMG6; by sequence model)
- Saccharolobus solfataricus (strain ATCC 35092 / DSM 1617 / JCM 11322 / P2) (Sulfolobus solfataricus): cobS, Adenosylcobinamide-GDP ribazoletransferase (Q97TZ6; by sequence model)
- Salmonella arizonae (strain ATCC BAA-731 / CDC346-86 / RSK2980): cobS, Adenosylcobinamide-GDP ribazoletransferase (A9MLS7; by sequence model)
- Salmonella choleraesuis (strain SC-B67): cobS, Adenosylcobinamide-GDP ribazoletransferase (Q57MY0; by sequence model)
- Salmonella dublin (strain CT_02021853): cobS, Adenosylcobinamide-GDP ribazoletransferase (B5FLY5; by sequence model)
- Salmonella enteritidis PT4 (strain P125109): cobS, Adenosylcobinamide-GDP ribazoletransferase (B5QYX4; by sequence model)
- Salmonella gallinarum (strain 287/91 / NCTC 13346): cobS, Adenosylcobinamide-GDP ribazoletransferase (B5RBK7; by sequence model)
- Salmonella heidelberg (strain SL476): cobS, Adenosylcobinamide-GDP ribazoletransferase (B4T8W9; by sequence model)
- Salmonella newport (strain SL254): cobS, Adenosylcobinamide-GDP ribazoletransferase (B4SWC6; by sequence model)
- Salmonella paratyphi A (strain AKU_12601): cobS, Adenosylcobinamide-GDP ribazoletransferase (B5BG59; by sequence model)
- Salmonella paratyphi A (strain ATCC 9150 / SARB42): cobS, Adenosylcobinamide-GDP ribazoletransferase (Q5PDU1; by sequence model)
- Salmonella paratyphi C (strain RKS4594): cobS, Adenosylcobinamide-GDP ribazoletransferase (C0Q1Q9; by sequence model)
- Salmonella schwarzengrund (strain CVM19633): cobS, Adenosylcobinamide-GDP ribazoletransferase (B4TZP6; by sequence model)
- Salmonella typhi: cobS, Adenosylcobinamide-GDP ribazoletransferase (Q8Z5N8; by sequence model)
- Salmonella typhimurium (strain LT2 / SGSC1412 / ATCC 700720): cobS, Adenosylcobinamide-GDP ribazoletransferase (Q05602)
- Shewanella amazonensis (strain ATCC BAA-1098 / SB2B): cobS, Adenosylcobinamide-GDP ribazoletransferase (A1S3L4; by sequence model)
- Shewanella baltica (strain OS155 / ATCC BAA-1091): cobS, Adenosylcobinamide-GDP ribazoletransferase (A3D7X7; by sequence model)
- Shewanella baltica (strain OS185): cobS, Adenosylcobinamide-GDP ribazoletransferase (A6WJZ2; by sequence model)
- Shewanella baltica (strain OS195): cobS, Adenosylcobinamide-GDP ribazoletransferase (A9L3D9; by sequence model)
- Shewanella denitrificans (strain OS217 / ATCC BAA-1090 / DSM 15013): cobS, Adenosylcobinamide-GDP ribazoletransferase (Q12Q70; by sequence model)
- Shewanella frigidimarina (strain NCIMB 400): cobS, Adenosylcobinamide-GDP ribazoletransferase (Q086T5; by sequence model)
- Shewanella halifaxensis (strain HAW-EB4): cobS, Adenosylcobinamide-GDP ribazoletransferase (B0TSP8; by sequence model)
- Shewanella oneidensis (strain ATCC 700550 / JCM 31522 / CIP 106686 / LMG 19005 / NCIMB 14063 / MR-1): cobS, Adenosylcobinamide-GDP ribazoletransferase (Q8EI17; by sequence model)
- Shewanella pealeana (strain ATCC 700345 / ANG-SQ1): cobS, Adenosylcobinamide-GDP ribazoletransferase (A8H806; by sequence model)
- Shewanella piezotolerans (strain WP3 / JCM 13877): cobS, Adenosylcobinamide-GDP ribazoletransferase (B8CJ38; by sequence model)
- Shewanella putrefaciens (strain CN-32 / ATCC BAA-453): cobS, Adenosylcobinamide-GDP ribazoletransferase (A4Y9P2; by sequence model)
- Shewanella sp. (strain ANA-3): cobS, Adenosylcobinamide-GDP ribazoletransferase (A0L0D2; by sequence model)
- Shewanella sp. (strain MR-4): cobS, Adenosylcobinamide-GDP ribazoletransferase (Q0HLZ4; by sequence model)
- Shewanella sp. (strain MR-7): cobS, Adenosylcobinamide-GDP ribazoletransferase (Q0HRU2; by sequence model)
- Shewanella sp. (strain W3-18-1): cobS, Adenosylcobinamide-GDP ribazoletransferase (A1RGP2; by sequence model)
- Shewanella woodyi (strain ATCC 51908 / MS32): cobS, Adenosylcobinamide-GDP ribazoletransferase (B1KH27; by sequence model)
- Shigella boydii serotype 18 (strain CDC 3083-94 / BS512): cobS, Adenosylcobinamide-GDP ribazoletransferase (B2TWQ9; by sequence model)
- Shigella boydii serotype 4 (strain Sb227): cobS, Adenosylcobinamide-GDP ribazoletransferase (Q322B3; by sequence model)
- Shigella dysenteriae serotype 1 (strain Sd197): cobS, Adenosylcobinamide-GDP ribazoletransferase (Q32ED1; by sequence model)
- Shigella flexneri: cobS, Adenosylcobinamide-GDP ribazoletransferase (Q83R13; by sequence model)
- Shigella flexneri serotype 5b (strain 8401): cobS, Adenosylcobinamide-GDP ribazoletransferase (Q0T3C3; by sequence model)
- Shigella sonnei (strain Ss046): cobS, Adenosylcobinamide-GDP ribazoletransferase (Q3Z0K3; by sequence model)
- Sinorhizobium medicae (strain WSM419) (Ensifer medicae): cobS, Adenosylcobinamide-GDP ribazoletransferase (A6U9W5; by sequence model)
- Stutzerimonas stutzeri (strain A1501) (Pseudomonas stutzeri): cobS, Adenosylcobinamide-GDP ribazoletransferase (A4VJ44; by sequence model)
- Sulfolobus acidocaldarius (strain ATCC 33909 / DSM 639 / JCM 8929 / NBRC 15157 / NCIMB 11770): cobS, Adenosylcobinamide-GDP ribazoletransferase (Q4JBK2; by sequence model)
- Sulfurisphaera tokodaii (strain DSM 16993 / JCM 10545 / NBRC 100140 / 7) (Sulfolobus tokodaii): cobS, Adenosylcobinamide-GDP ribazoletransferase (Q96Y25; by sequence model)
- Synechococcus elongatus (strain ATCC 33912 / PCC 7942 / FACHB-805) (Anacystis nidulans R2): cobS, Adenosylcobinamide-GDP ribazoletransferase (Q8GMS2; by sequence model)
- Synechococcus sp. (strain ATCC 27144 / PCC 6301 / SAUG 1402/1) (Anacystis nidulans): cobS, Adenosylcobinamide-GDP ribazoletransferase (Q5N366; by sequence model)
- Synechocystis sp. (strain ATCC 27184 / PCC 6803 / Kazusa): cobS, Adenosylcobinamide-GDP ribazoletransferase (Q55714; by sequence model)
- Syntrophobacter fumaroxidans (strain DSM 10017 / MPOB): cobS, Adenosylcobinamide-GDP ribazoletransferase (A0LLI5; by sequence model)
- Thermoanaerobacter pseudethanolicus (strain ATCC 33223 / 39E) (Clostridium thermohydrosulfuricum): cobS, Adenosylcobinamide-GDP ribazoletransferase (B0KCS0; by sequence model)
- Thermoanaerobacter sp. (strain X514): cobS, Adenosylcobinamide-GDP ribazoletransferase (B0K2K2; by sequence model)
- Thermococcus gammatolerans (strain DSM 15229 / JCM 11827 / EJ3): cobS, Adenosylcobinamide-GDP ribazoletransferase (C5A478; by sequence model)
- Thermococcus kodakarensis (strain ATCC BAA-918 / JCM 12380 / KOD1) (Pyrococcus kodakaraensis (strain KOD1)): cobS, Adenosylcobinamide-GDP ribazoletransferase (Q52454; by sequence model)
- Thermococcus onnurineus (strain NA1): cobS, Adenosylcobinamide-GDP ribazoletransferase (B6YV94; by sequence model)
- Thermodesulfovibrio yellowstonii (strain ATCC 51303 / DSM 11347 / YP87): cobS, Adenosylcobinamide-GDP ribazoletransferase (B5YL84; by sequence model)
- Thermoplasma acidophilum (strain ATCC 25905 / DSM 1728 / JCM 9062 / NBRC 15155 / AMRC-C165): cobS, Adenosylcobinamide-GDP ribazoletransferase (Q9HJ91; by sequence model)
- Thermoplasma volcanium (strain ATCC 51530 / DSM 4299 / JCM 9571 / NBRC 15438 / GSS1): cobS, Adenosylcobinamide-GDP ribazoletransferase (Q97BG1; by sequence model)
- Thermosipho africanus (strain TCF52B): cobS, Adenosylcobinamide-GDP ribazoletransferase (B7IHD7; by sequence model)
- Thermosipho melanesiensis (strain DSM 12029 / CIP 104789 / BI429): cobS, Adenosylcobinamide-GDP ribazoletransferase (A6LLB7; by sequence model)
- Thermosynechococcus vestitus (strain NIES-2133 / IAM M-273 / BP-1): cobS, Adenosylcobinamide-GDP ribazoletransferase (Q8DJ91; by sequence model)
- Thiobacillus denitrificans (strain ATCC 25259 / T1): cobS, Adenosylcobinamide-GDP ribazoletransferase (Q3SFE7; by sequence model)
- Treponema denticola (strain ATCC 35405 / DSM 14222 / CIP 103919 / JCM 8153 / KCTC 15104): cobS, Adenosylcobinamide-GDP ribazoletransferase (Q73K39; by sequence model)
- Trichormus variabilis (strain ATCC 29413 / PCC 7937) (Anabaena variabilis): cobS, Adenosylcobinamide-GDP ribazoletransferase (Q3M999; by sequence model)
- Vibrio cholerae serotype O1 (strain ATCC 39315 / El Tor Inaba N16961): cobS, Adenosylcobinamide-GDP ribazoletransferase (Q9KSL8; by sequence model)
- Vibrio cholerae serotype O1 (strain ATCC 39541 / Classical Ogawa 395 / O395): cobS, Adenosylcobinamide-GDP ribazoletransferase (A5F1U5; by sequence model)
- Vibrio cholerae serotype O1 (strain M66-2): cobS, Adenosylcobinamide-GDP ribazoletransferase (C3LLT4; by sequence model)
- Vibrio parahaemolyticus serotype O3:K6 (strain RIMD 2210633): cobS, Adenosylcobinamide-GDP ribazoletransferase (Q87Q45; by sequence model)
- Vibrio vulnificus (strain CMCP6): cobS, Adenosylcobinamide-GDP ribazoletransferase (Q8D922; by sequence model)
- Vibrio vulnificus (strain YJ016): cobS, Adenosylcobinamide-GDP ribazoletransferase (Q7MLF2; by sequence model)
- Xanthobacter versatilis: cobS, Adenosylcobinamide-GDP ribazoletransferase (A7IB66; by sequence model)

Literature: PMID:12195810, PMID:1917841, PMID:10518530
